RHEA:25674: phosphatidylinositol-4,5-bisphosphate 4-phosphatase

Enzyme classification: EC 3.1.3.78, phosphatidylinositol-4,5-bisphosphate 4-phosphatase
Equation: a 1,2-diacyl-sn-glycero-3-phospho-(1D-myo-inositol-4,5-bisphosphate) + H2O = a 1,2-diacyl-sn-glycero-3-phospho-(1D-myo-inositol-5-phosphate) + phosphate
Participants:
- a 1,2-diacyl-sn-glycero-3-phospho-(1D-myo-inositol-4,5-bisphosphate) [1-phosphatidyl-1D-myo-inositol 4,5-bisphosphate(5−)]: CHEBI:58456; formula C11H14O19P3R2, charge -5; SMILES *C(=O)OC[C@H](COP(=O)([O-])O[C@@H]1[C@H](O)[C@H](O)[C@@H](OP(=O)([O-])[O-])[C@H](OP(=O)([O-])[O-])[C@H]1O)OC(*)=O
- H2O [water]: CHEBI:15377; formula H2O, charge 0; SMILES O
- a 1,2-diacyl-sn-glycero-3-phospho-(1D-myo-inositol-5-phosphate) [1-phosphatidyl-1D-myo-inositol 5-phosphate(3−)]: CHEBI:57795; formula C11H15O16P2R2, charge -3; SMILES *C(=O)OC[C@H](COP(=O)([O-])O[C@H]1[C@H](O)[C@@H](OP(=O)([O-])[O-])[C@H](O)[C@@H](O)[C@H]1O)OC(*)=O
- phosphate [hydrogenphosphate]: CHEBI:43474; formula HO4P, charge -2; SMILES O=P([O-])([O-])O
Reaction SMILES (left to right): *C(=O)OC[C@]([H])(COP(=O)([O-])O[C@@H]1[C@H](O)[C@H](O)[C@@H](OP(=O)([O-])[O-])[C@H](OP(=O)([O-])[O-])[C@H]1O)OC(*)=O.[H]O[H]>>*C(=O)OC[C@]([H])(COP(=O)([O-])O[C@H]1[C@H](O)[C@@H](OP(=O)([O-])[O-])[C@H](O)[C@@H](O)[C@H]1O)OC(*)=O.O=P([O-])([O-])O
Status: approved, chemically balanced.
Gene Ontology function: GO:0034597 phosphatidylinositol-4,5-bisphosphate 4-phosphatase activity
Cross-references: Reactome R-HSA-6810410.3; MetaCyc RXN-9779; KEGG R08981

Enzymes curated in Swiss-Prot (15 proteins, 10 organisms):
- Homo sapiens (Human): PIP4P1, Type 1 phosphatidylinositol 4,5-bisphosphate 4-phosphatase (Q86T03; experimental; PMID:16365287); PIP4P2, Type 2 phosphatidylinositol 4,5-bisphosphate 4-phosphatase (Q8N4L2; experimental; PMID:16365287)
- Bos taurus (Bovine): PIP4P2, Type 2 phosphatidylinositol 4,5-bisphosphate 4-phosphatase (Q3SZ48; by similarity)
- Danio rerio (Zebrafish) (Brachydanio rerio): tmem55ba, Type I phosphatidylinositol 4,5-bisphosphate 4-phosphatase-A (Q32PR0); tmem55bb, Type I phosphatidylinositol 4,5-bisphosphate 4-phosphatase-B (Q66I51)
- Macaca fascicularis (Crab-eating macaque) (Cynomolgus monkey): PIP4P1, Type 1 phosphatidylinositol 4,5-bisphosphate 4-phosphatase (Q4R6W2; by similarity)
- Mus musculus (Mouse): Pip4p1, Type 1 phosphatidylinositol 4,5-bisphosphate 4-phosphatase (Q3TWL2; by similarity); Pip4p2, Type 2 phosphatidylinositol 4,5-bisphosphate 4-phosphatase (Q9CZX7; by similarity)
- Rattus norvegicus (Rat): Pip4p2, Type 2 phosphatidylinositol 4,5-bisphosphate 4-phosphatase (Q4V888; by similarity); Pip4p1, Type 1 phosphatidylinositol 4,5-bisphosphate 4-phosphatase (Q5PPM8; by similarity)
- Shigella flexneri: ipgD, Inositol phosphate phosphatase IpgD (Q07566)
- Shigella sonnei: ipgD, Inositol phosphate phosphatase IpgD (Q55286)
- Xenopus laevis (African clawed frog): pip4p2, Type II phosphatidylinositol 4,5-bisphosphate 4-phosphatase (Q5EAU3; by similarity); pip4p1, Type 1 phosphatidylinositol 4,5-bisphosphate 4-phosphatase (Q5XKA6; by similarity)
- Xenopus tropicalis (Western clawed frog) (Silurana tropicalis): pip4p2, Type 2 phosphatidylinositol 4,5-bisphosphate 4-phosphatase (Q6DIE4; by similarity)

Literature: PMID:17389247, PMID:17940011, PMID:16365287, PMID:12356723
